1-(4-(2-(bis(4-fluorophenyl)methoxy)ethyl)piperazinyl)-3-phenylpropan-2-ol
organism not stated, Comparative Toxicogenomics Database, MeSH C452424

1-(4-(2-(bis(4-fluorophenyl)methoxy)ethyl)piperazinyl)-3-phenylpropan-2-ol binds to protein:
- SLC6A3 (PMID 11882001)
